Reaction catalysed:
- [E2 ubiquitin-conjugating enzyme]-S-ubiquitinyl-L-cysteine + [acceptor protein]-L-cysteine = [E2 ubiquitin-conjugating enzyme]-L-cysteine + [acceptor protein]-S-ubiquitinyl-L-cysteine
Pathways recorded on its proteins:
- Protein modification; protein ubiquitination (21)

Swiss-Prot proteins (21 in 16 organisms):
- Arabidopsis thaliana (Mouse-ear cress): PEX2 (Q9CA86)
- Cricetulus griseus (Chinese hamster) (Cricetulus barabensis griseus): PEX2 (Q06438)
- Danio rerio (Zebrafish) (Brachydanio rerio): amfra (F1QB30), pex2 (E7F4V8)
- Dictyostelium discoideum (Social amoeba): pex2 (Q75JQ3)
- Homo sapiens (Human): AMFR (Q9UKV5), NEDD4L (Q96PU5), PEX2 (P28328)
- Human herpesvirus 8 type P (isolate GK18) (HHV-8) (Kaposi's sarcoma-associated herpesvirus): K3 (P90495)
- Komagataella pastoris (Yeast) (Pichia pastoris): PEX2 (Q01964)
- Komagataella phaffii (strain GS115 / ATCC 20864) (Yeast) (Pichia pastoris): PEX2 (C4R3D4)
- Murid herpesvirus 4 (MuHV-4) (Murine gammaherpesvirus 68): K3 (O41933)
- Mus musculus (Mouse): Amfr (Q9R049), Nedd4l (Q8CFI0), Pex2 (P55098)
- Podospora anserina (Pleurage anserina): PEX2 (P51021)
- Rattus norvegicus (Rat): Pex2 (P24392)
- Saccharomyces cerevisiae (strain ATCC 204508 / S288c) (Baker's yeast): PEX2 (P32800)
- Thermothelomyces thermophilus (strain ATCC 42464 / BCRC 31852 / DSM 1799) (Sporotrichum thermophile): PEX2 (G2Q1C9)
- Xenopus laevis (African clawed frog): pex2.L (A0A1L8FZ98)
- Yarrowia lipolytica (strain CLIB 122 / E 150) (Yeast) (Candida lipolytica): PEX2 (Q99155)

This is EC 2.3.2.36, RING-type E3 ubiquitin transferase (cysteine targeting).
Other names: RING E3 ligase
Class: Transferases (EC 2.-.-.-) > Acyltransferases (EC 2.3.-.-) > Aminoacyltransferases (EC 2.3.2.-)
Comments:
- This relatively rare subpopulation of RING-type E3 ubiquitin transferases (cf. EC 2.3.2.27), found in mammals and herpes viruses, can transfer ubiquitin to a cysteine residue in target proteins.
- Additional ubiquitin molecules are polymerized on top of the initial ubiquitin molecule by formation of an isopeptide linkage with lysine(48) in the pre-attached ubiquitin.
